EC 1.14.19.43: palmitoyl-[glycerolipid] 3-(E)-desaturase

Class: Oxidoreductases (EC 1.-.-.-) > Acting on paired donors, with incorporation or reduction of molecular oxygen. The oxygen incorporated need not be derived from O2 (EC 1.14.-.-) > With oxidation of a pair of donors resulting in the reduction of molecular oxygen to two molecules of water (EC 1.14.19.-)
Reaction catalysed:
- a 1-acyl-2-hexadecanoyl-glycerolipid + 2 reduced [2Fe-2S]-[ferredoxin] + O2 + 2 H(+) = a 1-acyl-2-[(3E)-hexadec-3-enoyl]-glycerolipid + 2 oxidized [2Fe-2S]-[ferredoxin] + 2 H2O
Rhea reactions: a 1-acyl-2-hexadecanoyl-glycerolipid + 2 reduced [2Fe-2S]-[ferredoxin] + O2 + 2 H(+) = a 1-acyl-2-[(3E)-hexadec-3-enoyl]-glycerolipid + 2 oxidized [2Fe-2S]-[ferredoxin] + 2 H2O (RHEA:46764)
Comments:
- The enzyme introduces an unusual trans double bond at carbon 3 of a palmitoyl group attached to the sn-2 position of glycerolipids.
- The enzyme from the plant Arabidopsis thaliana is specific for palmitate in phosphatidylglycerol.
- The enzyme from tobacco can also accept oleate and alpha-linolenate if present at the sn-2 position of phosphatidylglycerol.
Cofactors recorded on its proteins: Fe(2+) (1)
Pathways recorded on its proteins:
- Lipid metabolism; fatty acid metabolism (1)

Swiss-Prot proteins (1 in 1 organisms):
- Arabidopsis thaliana (Mouse-ear cress): FAD4 (Q9SZ42)
